Organism: Homo sapiens
Source: Lambert2018, tfcat annot

Members (2):
- SMARCC1, SMYD1

Category: TF Binding: TF co-factor binding;TF Gene Candidate;TF PPI;Transactivation;Transcription Regulatory Activity: heterochromatin interaction/binding